HPM1 (SGD:S000001372)
GO-CAM causal activity model. Organism: Saccharomyces cerevisiae S288C.

Annotated activities:
- HPM1 acts in positive regulation of translational fidelity [mutant phenotype: PMID 24865971]
- HPM1 acts in peptidyl-histidine methylation, to form tele-methylhistidine (input RPL3) [mutant phenotype: PMID 20864530]
- HPM1 acts in ribosomal large subunit assembly [mutant phenotype: PMID 24865971]
- HPM1 has protein-L-histidine N-tele-methyltransferase activity; input RPL3 [mutant phenotype: PMID 20864530]
Other statements:
- HPM1 (located in cytoplasm) [high throughput direct assay: PMID 14562095]
- HPM1 (located in nucleus) [high throughput direct assay: PMID 14562095]